1-O-(4-hydroxy-3,5-dimethoxycinnamoyl)-beta-D-glucose:choline 1-O-(4-hydroxy-3,5-dimethoxycinnamoyl)transferase
KEGG reaction R03075

[Equation]
D-Glucose + Sinapine <=> 1-O-Sinapoyl-beta-D-glucose + Choline

[Compounds]
* D-Glucose (C00031, C6H12O6)
* Choline (C00114, C5H14NO)
* Sinapine (C00933, C16H24NO5)
* 1-O-Sinapoyl-beta-D-glucose (C01175, C17H22O10)

[Substrate-product pairs]
* Choline / Sinapine (RC00041)
* D-Glucose / 1-O-Sinapoyl-beta-D-glucose (RC00055)
* Sinapine / 1-O-Sinapoyl-beta-D-glucose (RC02879)

[Pathways]
* Phenylpropanoid biosynthesis (map00940)
* Biosynthesis of secondary metabolites (map01110)

[Enzymes]
* sinapoylglucose---choline O-sinapoyltransferase (EC 2.3.1.91)

[Orthologs]
* serine carboxypeptidase-like 19 (SCPL19, SNG2, K09756): Arabidopsis SCPL19

[Cross-references]
* RHEA: 12027
